# SCF(COI1) ubiquitin ligase complex, variant CUL1-RBX1A-ASK18
Organism: Arabidopsis thaliana
Complex Portal accession: CPX-1445
Also called: SCF-COI1 ubiquitin-ligase complex; Cullin-RING Ligase 1 complex; Cullin-RING ubiquitin Ligase 1 complex; Cullin-Really Interesting New Gene E3 Ligase 1; Cullin-RING E3 ubiquitin ligase 1; CRL1 complex
Assembly: Heterotetramer

SCF(COI1) is a member of the SCF (Skp1-Cullin-F-box) E3 ubiquitin ligase family, which catalyse the last step of ubiquitination cascade, promoting transfer of ubiquitin from an E2 enzyme to form a covalent bond with a substrate lysine. It perceives jasmonate signal and degrades Jasmonate ZIM Domain (JAZ) proteins, which repress the transcription factor MYC2 (Q39204) that binds to cis-acting elements of jasmonate response genes.

Properties: CUL1 is rigid and elongated and functions as a scaffold in the complex. ASK18 binds to the N-terminal Cullin repeat region 1 of CUL1 (CR1) and acts as an adapter recruiting the F-box protein COI1 which binds jasmonate and the substrate JAZ proteins. RBX1A binds to the C-terminal cullin-homology domain of CUL1 (CH) and recruits the E2 enzyme. N-terminal tri-helical F-box motif of COI1 binds to ASK18 via its C-terminal horseshoe-shaped solenoid domain formed by 18 tandem leucine-rich repeats (LRR). The top surface of the COI1 LRR domain has three long intra-repeat loops (loop-2, loop-12 and loop-14) that are involved in hormone and polypeptide substrate binding. The short Glu200-Val220 sequence of JAZ family protein TIFY10A (Q9LMA8) functions as the JAZ1 degron. Inositol pentakisphosphate functions as a cofactor of COI1 and potentiates jasmonate perception by the complex.

Gene Ontology: jasmonic acid mediated signaling pathway (GO:0009867); response to jasmonic acid (GO:0009753); SCF ubiquitin ligase complex (GO:0019005)

Components:
- jasmonates (CHEBI:24937), 1 copy
- zinc(2+) (CHEBI:29105), 3 copies
- COI1 (Coronatine-insensitive protein 1, UniProt O04197), 1 copy
- RBX1A (RING-box protein 1a, UniProt Q940X7), 1 copy
- CUL1 (Cullin-1, UniProt Q94AH6), 1 copy
- ASK18 (SKP1-like protein 18, UniProt Q9SY65), 1 copy

EC: 2.3.2.27
Evidence: biological system reconstruction evidence based on inference from background scientific knowledge used in manual assertion (ECO:0005547)
References: PMID 20927106, PMID 21554755